CTP biosynthesis via de novo pathway in Natronomonas pharaonis (strain ATCC 35678 / DSM 2160 / CIP 103997 / JCM 8858 / NBRC 14720 / NCIMB 2260 / Gabara) (Halobacterium pharaonis)

Class: Pyrimidine metabolism

Sub-pathway: UDP from UMP (UMPK route)
Step 1 of 1: Uridylate kinase, gene pyrH (NP_2272A), UniProt Q3IRL6, EC 2.7.4.22
  UMP + ATP = UDP + ADP [RHEA:24400]
  Regulation: Inhibited by UTP.
  Location: Cytoplasm
  Function: Catalyzes the reversible phosphorylation of UMP to UDP.
  Evidence for the pathway: by sequence model

Sub-pathway: CTP from UDP
Step 2 of 2: CTP synthase, gene pyrG (NP_1968A), UniProt Q3IS15, EC 6.3.4.2
  UTP + L-glutamine + ATP + H2O = CTP + L-glutamate + ADP + phosphate + 2 H(+) [RHEA:26426]
  L-glutamine + H2O = L-glutamate + NH4(+) [RHEA:15889]
  UTP + NH4(+) + ATP = CTP + ADP + phosphate + 2 H(+) [RHEA:16597]
  Regulation: Allosterically activated by GTP, when glutamine is the substrate; GTP has no effect on the reaction when ammonia is the substrate. The allosteric effector GTP functions by stabilizing the protein conformation that binds the tetrahedral intermediate(s) formed during glutamine hydrolysis. Inhibited by the product CTP, via allosteric rather than competitive inhibition.
  Function: Catalyzes the ATP-dependent amination of UTP to CTP with either L-glutamine or ammonia as the source of nitrogen. Regulates intracellular CTP levels through interactions with the four ribonucleotide triphosphates.
  Evidence for the pathway: by sequence model
